# E2 conjugating enzyme
Type: protein family
Organism: Homo sapiens
Identifier: SIGNOR-PF105
Members: UBE2L5, UBE2C, UBE2L6, UBE2A, UBE2D1, UBE2E1, UBE2G2, UBE2D3, UBE2M, UBE2K, UBE2N, UBE2G1, UBE2H, UBE2D2, UBE2B, UBE2I, UBE2L3, UBE2V1, UBE2V2, UBE2S, UBE2NL, UBE2U, UBE2R2, UBE2Q1, UBE2J2, UBE2Q2, UBE2E3, UBE2W, UBE2E2, UBE2Z, UBE2T, BIRC6, UBE2D4, UBE2J1

Targets:
- E2 conjugating enzyme (protein family) is a component of Ub:E2 (complex). PMID 34199813